RXFP3: pathway-derived functional interactions
Reactome functional interaction network. Organism: Homo sapiens.

RXFP3 is functionally linked, without direction, to [same complex, shared input] GNAI1, GNAI2, GNAI3, GNAT3, GNB1, GNG2, RLN3.
RXFP3 is inhibited by (-) [inhibition] GPSM1, GPSM3.